Release of sequestered calcium ion into cytosol by ITPR1 upon 1D-myo-inositol 1,4,5-trisphosphate binding (Human)
Organism: Homo sapiens
Type: Gene Ontology causal activity model
Gene products: ITPR1

Activities:
1. inositol 1,4,5-trisphosphate-gated calcium channel activity, enabled by ITPR1 [direct assay: PMID 10620513]
   calcium(2+) (located in endoplasmic reticulum lumen) => calcium(2+) (located in cytoplasm) [PMID 10620513]
   occurs in: endoplasmic reticulum membrane [PMID 7852357]
   part of: release of sequestered calcium ion into cytosol [PMID 10620513]
   small-molecule activator (+): 1D-myo-inositol 1,4,5-trisphosphate